Organism: Homo sapiens

Receptors in cell-cell communication lists:
FFAR4 (Free fatty acid receptor 4): listed by MetaLinksDB; metabolite binding; score 907
SLC27A5 (Long-chain fatty acid transport protein 5): listed by MEBOCOST; metabolite transporter

Ligand: Dihomo-gamma-linolenic acid